thusin biosynthetic gene cluster from Bacillus thuringiensis serovar rongseni (MIBiG BGC0001391)

Organism: Bacillus thuringiensis serovar rongseni (NCBI taxon 180865)
Biosynthetic class: ribosomal, RiPP
Locus: KT454399.1
Annotation: completeness unknown, quality questionable.

Compounds
- thusin

Genes, in cluster order
- thsA1 (ANP43731.1; 71 aa, + strand): ThsA1. predicted role: biosynthetic, additional; domains mature_ha
- thsT (ANP43732.1; 716 aa, + strand): ThsT. predicted role: transport; domains Peptidase_C39
- thsM1 (ANP43733.1; 1007 aa, + strand): ThsM1. predicted role: biosynthetic; domains DUF4135, LANC_like
- thsA2 (ANP43734.1; 62 aa, + strand): ThsA2
- thsA2_ (ANP43735.1; 61 aa, + strand): ThsA2'
- thsM2 (ANP43736.1; 927 aa, + strand): ThsM2. predicted role: biosynthetic; domains DUF4135, LANC_like
- thsF (ANP43737.1; 293 aa, + strand): ThsF. predicted role: transport
- thsE (ANP43738.1; 239 aa, + strand): ThsE

References: PMID 27486447